NUP155: innate immunity interactions
Curated in InnateDB. Organism: Homo sapiens.

ADRB2 physically associates with NUP155 (physical association). coimmunoprecipitation, epithelial cell, embryonic kidney cell line, PMID 23798571